An enzyme

Reaction
- 3'-phosphoadenylyl sulfate + quercetin = adenosine 3',5'-bisphosphate + quercetin 3-sulfate

Reactions in KEGG
- 3'-Phosphoadenylyl sulfate + Quercetin <=> Adenosine 3',5'-bisphosphate + Quercetin 3-sulfate (R02159)

Substrates
- 3'-phosphoadenylyl sulfate; quercetin

Products
- adenosine 3',5'-bisphosphate; quercetin 3-sulfate

Pathways
- Flavone and flavonol biosynthesis (map00944)

The enzyme described above: flavonol 3-sulfotransferase
EC 2.8.2.25
Class: Transferases > Transferring sulfur-containing groups > Sulfotransferases
Systematic name: 3'-phosphoadenylyl-sulfate:quercetin 3-sulfonotransferase
Also called: 3'-phosphoadenylyl-sulfate:quercetin 3-sulfotransferase

Comment
- Also acts on some other flavonol aglycones.

Orthologs
- flavonol 3-sulfotransferase (K13270)

History
- EC 2.8.2.25 created 1992

References
- Varin L and Ibrahim RK. Partial Purification and Characterization of Three Flavonol-Specific Sulfotransferases from Flaveria chloraefolia. Plant Physiol 90:977-81 (1989) PMID:16666908
